PYK adp c binding in an unnamed organism
Subsystem of Haiman2020 - Full Kinase Regulatory Model of Erythrocyte Glycolysis (BioModels MODEL2012150001), a genome-scale metabolic model of an unnamed organism. It holds 10 reactions.

1. pyk_R0-adp binding
   ADP + PYK (pyk_R0_c) <=> PYK-adp complex  (cytosol)

2. pyk_R0_P-adp binding
   ADP + PYK-pep complex <=> PYK-adp-pep complex  (cytosol)

3. pyk_R1-adp binding
   ADP + PYK-fdp complex (pyk_R1_c) <=> PYK-adp-fdp complex (pyk_R1_A_c)  (cytosol)

4. pyk_R1_P-adp binding
   ADP + PYK-pep-fdp complex (pyk_R1_P_c) <=> PYK-adp-pep-fdp complex (pyk_R1_AP_c)  (cytosol)

5. pyk_R2-adp binding
   ADP + PYK-fdp complex (pyk_R2_c) <=> PYK-adp-fdp complex (pyk_R2_A_c)  (cytosol)

6. pyk_R2_P-adp binding
   ADP + PYK-pep-fdp complex (pyk_R2_P_c) <=> PYK-adp-pep-fdp complex (pyk_R2_AP_c)  (cytosol)

7. pyk_R3-adp binding
   ADP + PYK-fdp complex (pyk_R3_c) <=> PYK-adp-fdp complex (pyk_R3_A_c)  (cytosol)

8. pyk_R3_P-adp binding
   ADP + PYK-pep-fdp complex (pyk_R3_P_c) <=> PYK-adp-pep-fdp complex (pyk_R3_AP_c)  (cytosol)

9. pyk_R4-adp binding
   ADP + PYK-fdp complex (pyk_R4_c) <=> PYK-adp-fdp complex (pyk_R4_A_c)  (cytosol)

10. pyk_R4_P-adp binding
   ADP + PYK-pep-fdp complex (pyk_R4_P_c) <=> PYK-adp-pep-fdp complex (pyk_R4_AP_c)  (cytosol)